Staphopain A (gene SSPP, UniProt P81297, HMDBP13379); also called Staphylococcal cysteine proteinase A, Staphylopain A

Organism: Staphylococcus aureus
EC: 3.4.22.48
Specific function: Cysteine protease that plays an important role in the inhibition of host innate immune response. Cleaves host elastins found in connective tissues, pulmonary surfactant protein A in the lungs, and the chemokine receptor CXCR2 on leukocytes (PubMed:3422637, PubMed:23235402). Proteolytic cleavage of surfactant protein A impairs bacterial phagocytocis by neutrophils while CXCR2 degradation blocks neutrophil activation and chemotaxis (PubMed:3422637, PubMed:23235402). Additionally, promotes vascular leakage by activating the plasma kallikerin/kinin system, resulting in hypotension (PubMed:15897280).
Domains: Peptidase_C47 (PF05543), Staphopain_pro (PF14731)

Associated metabolites:
Elastin

Gene Ontology:
Biological process: pathogenesis
Cellular component: extracellular region
Molecular function: cysteine-type peptidase activity

References:
PMID 15576326, PMID 3422637, PMID 14621990, PMID 15897280, PMID 22850671, PMID 23235402